ZNF121: pathway-derived functional interactions
Reactome functional interaction network. Organism: Homo sapiens.

- ZNF121 is acted on by [expression control] MYC.